Pelargonidin 3-O-glucoside
KEGG compound C12137
Also called: Pelargonidin 3-glucoside; Pelargonidin 3-O-beta-D-glucoside

[Properties]
  Formula: C21H21O10
  Exact mass: 433.1135
  Mol weight: 433.38

[Reactions]
  Pelargonidin + UDP-glucose <=> Pelargonidin 3-O-glucoside + UDP (R06534, EC 2.4.1.115)
  Pelargonidin 3-O-glucoside <=> Pelargonidin 3-O-(6-caffeoyl-beta-D-glucoside) 5-O-beta-D-glucoside (R06798)
  Pelargonidin 3-O-glucoside + Malonyl-CoA <=> Pelargonidin 3-O-(6-O-malonyl-beta-D-glucoside) + CoA (R06801, EC 2.3.1.171)
  Pelargonidin 3-O-glucoside + UDP-L-rhamnose <=> Pelargonidin 3-O-rutinoside + UDP (R06802, EC 2.4.1.-)
  Pelargonidin 3-O-glucoside + Caffeoyl-CoA <=> Pelargonidin 3-O-(6-caffeoyl-beta-D-glucoside) + CoA (R07873, EC 2.3.1.215)
  Pelargonidin 3-O-glucoside + UDP-glucose <=> Pelargonin + UDP (R07874, EC 2.4.1.298)
  Pelargonidin 3-O-glucoside + UDP-glucose <=> Pelargonidin 3-O-sophoroside + UDP (R07877, EC 2.4.1.297)
  Pelargonidin 3-O-glucoside + p-Coumaroyl-CoA <=> Pelargonidin 3-(6-p-coumaroyl)glucoside + CoA (R07927, EC 2.3.1.215)
  Pelargonidin 3-O-glucoside + UDP-D-xylose <=> Pelargonidin 3-O-beta-D-sambubioside + UDP (R10290, EC 2.4.2.51)
  1-O-Vanilloyl-beta-D-glucose + Pelargonidin 3-O-glucoside <=> Vanillate + Pelargonidin 3,7-di-O-beta-D-glucoside (R10296, EC 2.4.1.300)
  Pelargonidin 3-O-glucoside + 1-O-Sinapoyl-beta-D-glucose <=> Pelargonin + Sinapate (R10298, EC 2.4.1.299)

[Pathways]
  Anthocyanin biosynthesis (map00942)
  Metabolic pathways (map01100)
  Biosynthesis of secondary metabolites (map01110)

[Classification]
  Lipids > PK  Polyketides > PK12 Flavonoids > PK1201 Anthocyanidins
  Phytochemical compounds > Flavonoids > Flavonoids > Anthocyanidins and anthocyanins
  Glycosides > O-glycosides > Anthocyanin glycosides > Glycosylated pelargonidin
  Dietary phytochemicals [br08012.html] > Flavonoids

[Cross-references]
  CAS: 18466-51-8
  PubChem: 14284
  LIPIDMAPS: LMPK12010016
  KNApSAcK: C00006630
  NIKKAJI: J243.772D
